Organism: Parvibaculum lavamentivorans (strain DS-1 / DSM 13023 / NCIMB 13966)

Sub-pathway: deamido-NAD(+) from nicotinate D-ribonucleotide
Step 1 of 1: Probable nicotinate-nucleotide adenylyltransferase, gene nadD (Plav_1477), UniProt A7HT64, EC 2.7.7.18
  nicotinate beta-D-ribonucleotide + ATP + H(+) = deamido-NAD(+) + diphosphate [RHEA:22860]
  Function: Catalyzes the reversible adenylation of nicotinate mononucleotide (NaMN) to nicotinic acid adenine dinucleotide (NaAD).
  Evidence for the pathway: by sequence model

Pathway: NAD(+) biosynthesis (cofactor biosynthesis) in Parvibaculum lavamentivorans (strain DS-1 / DSM 13023 / NCIMB 13966).
